# Targets of ACA1

Organism: Saccharomyces cerevisiae S288C
Source: Saccharomyces Genome Database

Targets (4):
- LDS1 (YAL018C), Lds1p: microarray RNA expression level
- YBR225W, uncharacterized protein: microarray RNA expression level
- STE3 (YKL178C), Ste3p: microarray RNA expression level
- MF(ALPHA)1 (YPL187W), Mf(Alpha)1p: microarray RNA expression level

Regulator gene: YER045C, Aca1p
